ZCCHC7: pathway-derived functional interactions
Reactome functional interaction network. Organism: Homo sapiens.

- ZCCHC7 is functionally linked, without direction, to [same complex] C1D, DIS3, EXOSC1, EXOSC10, EXOSC2, EXOSC3, EXOSC4, EXOSC5, EXOSC6, EXOSC7, EXOSC8, EXOSC9, MPHOSPH6, MTREX, TENT4A, TENT4B.